enviPath rule 2-Phenylacyl derivative > Catechol derivative + Acyl derivative: [H:14][C:3]([#1,#6;A:13])([#6:10](-[#8-:11])=[O:12])[c:1]1[c:6]([H])[c:7][c:8][c:9][c:2]([H])1>>[#8]-[c:1]1[c:6]([H])[c:7][c:8][c:9][c:2]1-[#8].[H:14][#6:3](-[#1,#6:13])-[#6:10](-[#8-:11])=[O:12]

[H:14][C:3]([#1,#6;A:13])([#6:10](-[#8-:11])=[O:12])[c:1]1[c:6]([H])[c:7][c:8][c:9][c:2]([H])1
[#8]-[c:1]1[c:6]([H])[c:7][c:8][c:9][c:2]1-[#8].[H:14][#6:3](-[#1,#6:13])-[#6:10](-[#8-:11])=[O:12]